JAK3: innate immunity interactions
Curated in InnateDB. Organism: Homo sapiens.

- IKBKG interacts with JAK3 (physical association). protein array, PMID 20098747
- IL2RB physically interacts with JAK3 (physical interaction). coimmunoprecipitation, T cell, PMID 7973657
- IL4R physically interacts with JAK3 (physical interaction). coimmunoprecipitation, myofibroblast cell, lung, PMID 12207328
- IL7R interacts with JAK3 (physical association). anti bait coimmunoprecipitation, CD4-positive helper T cell, PMID 20167604; affinity chromatography technology, PMID 17554063
- JAK3 interacts with CD40 (physical association). pull down, B cell, B-lymphoblastoid cell line, PMID 9133417; coimmunoprecipitation, B cell, B-lymphoblastoid cell line, PMID 9133417
- JAK3 interacts with CXCR4 (physical association). coimmunoprecipitation, T cell, acute lymphoblastic leukemia cell line, PMID 10506573; affinity chromatography technology, PMID 10506573
- JAK3 interacts with Mcm3ap (physical association). anti tag coimmunoprecipitation, fibroblast, kidney, PMID 19181385
- JAK3 physically interacts with IL2RG (physical interaction). coimmunoprecipitation, T cell, PMID 7973657
- JAK3 physically interacts with IRS1 (physical interaction). coimmunoprecipitation, thymocyte, PMID 9233603
- JAK3 physically interacts with JAK1 (physical interaction). coimmunoprecipitation, myofibroblast cell, lung, PMID 12207328
- JAK3 physically interacts with JAK2 (physical interaction). coimmunoprecipitation, myofibroblast cell, lung, PMID 12207328
- JAK3 physically interacts with SOCS3 (physical interaction). coimmunoprecipitation, T cell, anaplastic large cell lymphoma cell, PMID 15385932
- JAK3 physically interacts with STAT3 (physical interaction). coimmunoprecipitation, myofibroblast cell, lung, PMID 12207328
- JAK3 physically interacts with STAT6 (physical interaction). coimmunoprecipitation, myofibroblast cell, lung, PMID 12207328
- JAK3 physically interacts with VIL1 (physical interaction). coimmunoprecipitation, epithelial cell, colonic adenocarcinoma cell line, PMID 17537734
- Phosphorylation of JAK3 by JAK3 (phosphorylation; JAK3 as enzyme, JAK3 as enzyme target). in-gel kinase assay, fibroblast, kidney, PMID 15121872; in-gel kinase assay, B cell, PMID 10629052
- Phosphorylation of IL2RG by JAK3 (phosphorylation; JAK3 as enzyme, IL2RG as enzyme target). in-gel kinase assay, fibroblast, kidney, PMID 10629052
- Phosphorylation of VIL1 by JAK3 (phosphorylation; JAK3 as enzyme, VIL1 as enzyme target). in-gel kinase assay, PMID 17537734
- TYK2 physically interacts with JAK3 (physical interaction). coimmunoprecipitation, myofibroblast cell, lung, PMID 12207328